Organism: Clostridium kluyveri (strain NBRC 12016)

Sub-pathway: 5-amino-1-(5-phospho-D-ribosyl)imidazole from N(2)-formyl-N(1)-(5-phospho-D-ribosyl)glycinamide
Step 2 of 2: Phosphoribosylformylglycinamidine cyclo-ligase, gene purM (CKR_2382), UniProt B9E4K8, EC 6.3.3.1
  2-formamido-N(1)-(5-O-phospho-beta-D-ribosyl)acetamidine + ATP = 5-amino-1-(5-phospho-beta-D-ribosyl)imidazole + ADP + phosphate + H(+) [RHEA:23032]
  Location: Cytoplasm
  Evidence for the pathway: by sequence model

Sub-pathway: 5-amino-1-(5-phospho-D-ribosyl)imidazole-4-carboxamide from 5-amino-1-(5-phospho-D-ribosyl)imidazole-4-carboxylate
Step 1 of 2: Phosphoribosylaminoimidazole-succinocarboxamide synthase, gene purC (CKR_2384), UniProt B9E4L0, EC 6.3.2.6
  5-amino-1-(5-phospho-D-ribosyl)imidazole-4-carboxylate + L-aspartate + ATP = (2S)-2-[5-amino-1-(5-phospho-beta-D-ribosyl)imidazole-4-carboxamido]succinate + ADP + phosphate + 2 H(+) [RHEA:22628]
  Evidence for the pathway: by sequence model

Sub-pathway: 5-formamido-1-(5-phospho-D-ribosyl)imidazole-4-carboxamide from 5-amino-1-(5-phospho-D-ribosyl)imidazole-4-carboxamide (10-formyl THF route)
Step 1 of 1: Bifunctional purine biosynthesis protein PurH, gene purH (CKR_2380), UniProt B9E4K6, EC 2.1.2.3, 3.5.4.10
  (6R)-10-formyltetrahydrofolate + 5-amino-1-(5-phospho-beta-D-ribosyl)imidazole-4-carboxamide = 5-formamido-1-(5-phospho-D-ribosyl)imidazole-4-carboxamide + (6S)-5,6,7,8-tetrahydrofolate [RHEA:22192]
  IMP + H2O = 5-formamido-1-(5-phospho-D-ribosyl)imidazole-4-carboxamide [RHEA:18445]
  Evidence for the pathway: by sequence model

Sub-pathway: IMP from 5-formamido-1-(5-phospho-D-ribosyl)imidazole-4-carboxamide
Step 1 of 1: Bifunctional purine biosynthesis protein PurH, gene purH (CKR_2380), UniProt B9E4K6, EC 2.1.2.3, 3.5.4.10
  (6R)-10-formyltetrahydrofolate + 5-amino-1-(5-phospho-beta-D-ribosyl)imidazole-4-carboxamide = 5-formamido-1-(5-phospho-D-ribosyl)imidazole-4-carboxamide + (6S)-5,6,7,8-tetrahydrofolate [RHEA:22192]
  IMP + H2O = 5-formamido-1-(5-phospho-D-ribosyl)imidazole-4-carboxamide [RHEA:18445]
  Evidence for the pathway: by sequence model

Pathway: IMP biosynthesis via de novo pathway (purine metabolism) in Clostridium kluyveri (strain NBRC 12016).
